Lipid A-core biosynthesis (E. coli K-12) (MetaCyc pathway)

16 reactions in ModelSEED biochemistry, ordered through shared intermediates.

1. kdo2-lipid a + ADP-L-glycero-D-manno-heptose <=> ADP + H+ + heptosyl-kdo2-lipidA
  RXN0-5118.c, rxn08710; EC 2.4.-.-
2. ADP-L-glycero-D-manno-heptose + heptosyl-kdo2-lipidA <=> ADP + H+ + heptosyl-heptosyl-kdo2-lipidA
  RXN0-5061.c, rxn08711; EC 2.-.-.-
3. heptosyl-heptosyl-kdo2-lipidA + UDP-GLUCOSE <=> UDP + H+ + glucosyl-(heptosyl)2-Kdo2-lipid A
  RXN0-5120.c, rxn26102; EC 2.4.1.58; dG'0 -2.1 +/- 0.5 kcal/mol (eQuilibrator)
4. ATP + glucosyl-(heptosyl)2-Kdo2-lipid A <=> ADP + H+ + glucosyl-(heptosyl)2-Kdo2-lipid A-phosphate
  RXN0-5121.c, rxn26106; EC 2.7.1.-; dG'0 -5.7 +/- 0.4 kcal/mol (eQuilibrator)
5. ADP-L-glycero-D-manno-heptose + glucosyl-(heptosyl)2-Kdo2-lipid A-phosphate <=> ADP + H+ + glucosyl-(heptosyl)3-Kdo2-lipid A-phosphate
  RXN0-5122.c, rxn26108; EC 2.4.-.-
6. ATP + glucosyl-(heptosyl)3-Kdo2-lipid A-phosphate <=> ADP + H+ + glucosyl-(heptosyl)3-Kdo2-lipid A-bisphosphate
  RXN0-5123.c, rxn26110; EC 2.7.1.-; dG'0 -7.3 +/- 0.4 kcal/mol (eQuilibrator)
7. UDP-galactose + glucosyl-(heptosyl)3-Kdo2-lipid A-bisphosphate <=> UDP + H+ + galactosyl-glucosyl-(heptosyl)3-Kdo2-lipid A-bisphosphate
  RXN0-5124.c, rxn26112; EC 2.4.1.44; dG'0 -2.4 +/- 0.6 kcal/mol (eQuilibrator)
8. galactosyl-glucosyl-(heptosyl)3-Kdo2-lipid A-bisphosphate + UDP-GLUCOSE <=> UDP + H+ + galactosyl-(glucosyl)2-(heptosyl)3-Kdo2-lipid A-bisphosphate
  RXN0-5125.c, rxn26113; EC 2.4.1.44; dG'0 -2.1 +/- 0.5 kcal/mol (eQuilibrator)
9. galactosyl-(glucosyl)2-(heptosyl)3-Kdo2-lipid A-bisphosphate + UDP-GLUCOSE <=> UDP + H+ + galactosyl-(glucosyl)3-(heptosyl)3-Kdo2-lipid A-bisphosphate
  RXN0-5126.c, rxn26115; EC 2.4.1.58; dG'0 -2.1 +/- 0.5 kcal/mol (eQuilibrator)
10. ADP-L-glycero-D-manno-heptose + galactosyl-(glucosyl)3-(heptosyl)3-Kdo2-lipid A-bisphosphate => ADP + lipid A-core
  RXN0-5127.c, rxn26117; EC 2.4.-.-
11. UDP-N-acetylglucosamine + core oligosaccharide-lipid A (E. coli K-12 core type) (no GlcNAc) <=> UDP + H+ + lipid A-core
  unnamed reaction, rxn46135; EC 2.4.1.56
12. UDP-glucose + heptosyl-heptosyl-kdo2-lipidA <=> UDP + H+ + glucosyl-(heptosyl)2-Kdo2-lipid A
  RXN0-5120.c.metaexp.CPD-12575, rxn37435; EC 2.4.1.58; dG'0 -1.4 +/- 0.6 kcal/mol (eQuilibrator)
13. UDP-glucose + galactosyl-glucosyl-(heptosyl)3-Kdo2-lipid A-bisphosphate <=> UDP + H+ + galactosyl-(glucosyl)2-(heptosyl)3-Kdo2-lipid A-bisphosphate
  RXN0-5125.c.metaexp.CPD-12575, rxn37437; EC 2.4.1.44, 2.4.1.73; dG'0 -1.4 +/- 0.6 kcal/mol (eQuilibrator)
14. UDP-glucose + galactosyl-(glucosyl)2-(heptosyl)3-Kdo2-lipid A-bisphosphate <=> UDP + H+ + galactosyl-(glucosyl)3-(heptosyl)3-Kdo2-lipid A-bisphosphate
  RXN0-5126.c.metaexp.CPD-12575, rxn37438; EC 2.4.1.58; dG'0 -1.4 +/- 0.6 kcal/mol (eQuilibrator)
15. ADP-L-glycero-D-manno-heptose + galactosyl-(glucosyl)3-(heptosyl)3-Kdo2-lipid A-bisphosphate <=> ADP + H+ + core oligosaccharide-lipid A (E. coli K-12 core type) (no GlcNAc)
  unnamed reaction, rxn42298; EC 2.4.1.M47
16. glucosyl-(heptosyl)3-Kdo2-lipid A-bisphosphate + UDP-D-galactopyranose <=> UDP + H+ + galactosyl-glucosyl-(heptosyl)3-Kdo2-lipid A-bisphosphate
  unnamed reaction, rxn41869; EC 2.4.1.44; dG'0 -3.0 +/- 0.5 kcal/mol (eQuilibrator)

Classes: Glycan Biosynthesis; Glycan Pathways; Carbohydrate Biosynthesis; Fatty Acid and Lipid Biosynthesis

Contained in: superpathway of lipopolysaccharide biosynthesis